Organism: Fusarium fujikuroi B14
Core enzymes: TC (PbcA), PPPS

Genes, in cluster order
- DES (ANV81295.1; 342 aa, -): 2OG-Fe(II)-dependent dioxygenase DES
- P450-4 (ANV81296.1; 500 aa, -): cytochrome P450 monooxygenase P450-4
- P450-1 (ANV81297.1; 503 aa, +): cytochrome P450 monooxygenase P450-1
- P450-2 (ANV81298.1; 481 aa, +): cytochrome P450 monooxygenase P450-2
- GGPPS (ANV81299.1; 393 aa, -): geranylgeranyl pyrophosphate synthase GGPPS
- CPS/KS (ANV81300.1; 952 aa, +): terpene synthase CPS/KS
- P450-3 (ANV81301.1; 527 aa, +): cytochrome P450 monooxygenase P450-3

References: PMID 27298592, doi:10.5423/PPJ.OA.12.2015.0263

The cluster makes gibberellin (FunBGCs FBGC00096).